Reaction: 1,3,5-trihydroxybenzene + H(+) + 3-(3,4-dihydroxyphenyl)propanoate = 3-Hydroxyphloretin + H2O
Mass and charge balanced.

The same reaction in each source database:
- KEGG: 3-Hydroxyphloretin + H2O <=> 3,4-Dihydroxyphenylpropanoate + Phloroglucinol

Names: 3-hydroxyphloretin acylhydrolase (phloroglucinol-forming); phloretin hydrolase
EC numbers: 3.7.1.4 (phloretin hydrolase)
Source identifiers: KEGG R13082
MetaNetX MNXR199164
